Reaction: H(+) (MNXM1) [side 1] + ADP (MNXM40333) [side 1] + phenazine-1-carboxylate (MNXM9013) [side 2] + phosphate (MNXM9) [side 1] = ATP (MNXM3) [side 1] + phenazine-1-carboxylate (MNXM9013) [side 1] + H2O (WATER) [side 1]
Mass and charge balanced. Transport between compartments.

The same reaction in each source database:
- ModelSEED: H2O [inside] + ATP [inside] + phenazine-1-carboxylic acid [inside] = ADP [inside] + Phosphate [inside] + H+ [inside] + phenazine-1-carboxylic acid [outside]

Names: xenobiotic-transporting ATPase; 3.6.3.44-RXN.ce.metaexp.CPD-9522_CPD-9522; ATP phosphohydrolase (steroid-exporting); ATP phosphohydrolase (xenobiotic-exporting); MDR protein; P-glycoprotein; PDR protein; multidrug-resistance protein; pleiotropic-drug-resistance protein; steroid-transporting ATPase
EC numbers: 3.6.3.44 (Transferred entry: 7.6.2.2)
Source identifiers: ModelSEED rxn18867
MetaNetX MNXR175169
